Ligand: LOC100861978
Organism: Mus musculus

Receptors in cell-cell communication lists:
1. Ackr2 (Atypical chemokine receptor 2): listed by LIANA mouse consensus
2. Adra2a (Alpha-2A adrenergic receptor): listed by LIANA mouse consensus
3. Ccr10 (C-C chemokine receptor type 10): listed by LIANA mouse consensus
4. Ccr2 (C-C chemokine receptor type 2): listed by LIANA mouse consensus
5. Ccr3 (Probable C-C chemokine receptor type 3): listed by LIANA mouse consensus
6. Grm7 (Metabotropic glutamate receptor 7): listed by LIANA mouse consensus
7. Mtnr1a (Melatonin receptor type 1A): listed by LIANA mouse consensus